Category: A melanoma cell line
Organism: Homo sapiens
Source: UniProt tissue, tissue

Members (3):
- SPANXD, SSX6P, SSX7